ochrindole D (cpd33565) in ModelSEED biochemistry

formula C27H22N2O3, charge 0, mass 422.482; SMILES C=C(C)C=Cc1c(O)c(-c2c[nH]c3ccccc23)c(O)c(O)c1-c1c[nH]c2ccccc12; InChIKey MKTGVRRPHFNBEJ-UHFFFAOYSA-N

MetaCyc CPD-16849

Formed in:
- 2 H+ + DMAPP + Acceptor + hydrodidemethylasterriquinone D <=> H2O + PPi + Donor-H2 + ochrindole D (rxn46215)
Consumed in:
- DMAPP + ochrindole D => PPi + 2-hydroxy-6-(1H-indol-3-yl)-5-(3-methylbut-2-en-1-yl)-3-[2-(2-methylbut-3-en-2-yl)-1H-indol-3-yl]-1,4-benzoquinone (rxn42947)